4-methyl-trans-hex-2-enoyl-ACP (cpd11498) in ModelSEED biochemistry

formula C18H31N2O8PRS, charge -1, mass 467.0

Formed in:
- 4-methyl-3-hydroxy-hexanoyl-ACP <=> H2O + 4-methyl-trans-hex-2-enoyl-ACP (rxn05361, EC 4.2.1.0)
Consumed in:
- NADPH + H+ + 4-methyl-trans-hex-2-enoyl-ACP <=> NADP + 4-methyl-hexanoyl-ACP (rxn05362, EC 1.3.1.0)
- NADH + H+ + 4-methyl-trans-hex-2-enoyl-ACP <=> NAD + 4-methyl-hexanoyl-ACP (rxn05433, EC 1.3.1.0)